A lipid-related gene of Rattus norvegicus (LIPID MAPS Proteome Database).

Summary: displays 9-cis retinoic acid-dependent binding to transcription factor GATA-4 and corepressor FOG-2; regulates cardiac gene expression [RGD, Feb 2006]
Similarity: Belongs to the nuclear hormone receptor family
Similarity: Contains nuclear receptor DNA-binding domain
KEGG pathways: Adipocytokine signaling pathway; Bile secretion; Hepatitis C; Non-alcoholic fatty liver disease (NAFLD); Non-small cell lung cancer; Pathways in cancer; PI3K-Akt signaling pathway; PPAR signaling pathway; Small cell lung cancer; Thyroid cancer; Thyroid hormone signaling pathway; Transcriptional misregulation in cancer
Reactome pathways: Activation of gene expression by SREBF (SREBP); Bile acid and bile salt metabolism; Biological oxidations; BMAL1:CLOCK,NPAS2 activates circadian gene expression; Circadian Clock; Cytochrome P450 - arranged by substrate type; Developmental Biology; Endogenous sterols; Fatty acid, triacylglycerol, and ketone body metabolism; Gene Expression; Generic Transcription Pathway; Import of palmitoyl-CoA into the mitochondrial matrix; Metabolism; Metabolism of lipids and lipoproteins; Mitochondrial biogenesis; Nuclear Receptor transcription pathway; Organelle biogenesis and maintenance; Phase 1 - Functionalization of compounds; PPARA activates gene expression; Pyruvate metabolism; Pyruvate metabolism and Citric Acid (TCA) cycle; Recycling of bile acids and salts; Regulation of cholesterol biosynthesis by SREBP (SREBF); Regulation of lipid metabolism by Peroxisome proliferator-activated receptor alpha (PPARalpha); Regulation of pyruvate dehydrogenase (PDH) complex; REV-ERBA represses gene expression; RORA activates circadian gene expression; Synthesis of bile acids and bile salts; Synthesis of bile acids and bile salts via 27-hydroxycholesterol; Synthesis of bile acids and bile salts via 7alpha-hydroxycholesterol; The citric acid (TCA) cycle and respiratory electron transport; Transcriptional activation of mitochondrial biogenesis; Transcriptional regulation of white adipocyte differentiation; YAP1- and WWTR1 (TAZ)-stimulated gene expression
GO function: 9-cis retinoic acid receptor activity (IEA); chromatin DNA binding (IEA); retinoic acid-responsive element binding (IEA); RNA polymerase II regulatory region sequence-specific DNA binding (IEA); steroid hormone receptor activity (IEA); vitamin D response element binding (IEA); zinc ion binding (IEA)
GO process: camera-type eye development (IEA); cardiac muscle cell proliferation (IEA); embryo implantation (IEA); in utero embryonic development (IEA); maternal placenta development (IEA); modulation by virus of host morphology or physiology (IEA); negative regulation of transcription from RNA polymerase II promoter (IEA); peroxisome proliferator activated receptor signaling pathway (IEA); positive regulation of transcription from RNA polymerase II promoter (IEA); protein homotetramerization (IEA); regulation of branching involved in prostate gland morphogenesis (IEA); response to retinoic acid (IEA); secretory columnal luminar epithelial cell differentiation involved in prostate glandular acinus development (IEA); ventricular cardiac muscle cell differentiation (IEA); ventricular cardiac muscle tissue morphogenesis (IEA)
GO component: nuclear chromatin (IEA)
Domains: Nuclear hormone receptor, ligand-binding; Nuclear hormone receptor, ligand-binding, core; Nuclear/hormone receptor activator site AF-1; Retinoid X receptor/HNF4; Steroid hormone receptor; Zinc finger, NHR/GATA-type; Zinc finger, nuclear hormone receptor-type

The entry described above is Rxra, retinoid X receptor alpha (Rattus norvegicus).